CPD-19821 (cpd37105) in ModelSEED biochemistry

formula C14H19NO5R, charge -1; SMILES *[C@H](NC(=O)CC1CCC(=O)C1C/C=C\CCO)C(=O)[O-]

Synonyms: a 12-hydroxyjasmonoyl-L-amino acid; a 12-hydroxyjasmonyl-L-alpha-amino acid

MetaCyc CPD-19821; ChEBI 138374

Formed in:
- O2 + Reduced flavin + Jasmonoyl-Amino-Acid-Conjugates <=> H2O + H+ + Flavin + CPD-19821 (rxn41911)
- O2 + Jasmonoyl-Amino-Acid-Conjugates + reduced [NADPH--hemoprotein reductase] <=> H2O + H+ + CPD-19821 + oxidized [NADPH--hemoprotein reductase] (rxn53770)
Consumed in:
- O2 + Reduced flavin + CPD-19821 <=> 2 H2O + H+ + Flavin + 12-oxojasmonoyl-L-amino-acids (rxn43294)
- 2 O2 + 2 Reduced flavin + CPD-19821 <=> 3 H2O + 3 H+ + 2 Flavin + 12-carboxyjasmonoyl-L-amino-acids (rxn47860)
- 2 O2 + CPD-19821 + 2 reduced [NADPH--hemoprotein reductase] <=> 3 H2O + 3 H+ + 12-carboxyjasmonoyl-L-amino-acids + 2 oxidized [NADPH--hemoprotein reductase] (rxn53816)
- O2 + CPD-19821 + reduced [NADPH--hemoprotein reductase] <=> 2 H2O + H+ + 12-oxojasmonoyl-L-amino-acids + oxidized [NADPH--hemoprotein reductase] (rxn53817)